Possible Homo sapiens genes, matched automatically to the figure's text: ENDOG, MTOR, BAX

Caption: Proposed model for NV-128-induced casapase-independent cell death in OCSCs. By targeting the mitochondria, NV-128 activates two independent cell death pathways. Degradation of Cox-IV leads to ATP loss and increase mitochondrial ROS. ATP loss leads to inhibition of mTOR pathway and autophagic cell death. ROS activates the ERK/Bax axis leading to loss of mitochondrial membrane potential and EndoG-dependent DNA fragmentation.
Paper: TARGETING THE MITOCHONDRIA ACTIVATES TWO INDEPENDENT CELL DEATH PATHWAYS IN THE OVARIAN CANCER STEM CELLS. Ayesha B. Alvero, et al. Mol Cancer Ther. ;10(8):1385-1393. PMC3703662, F6
Pathway figure: Proposed model for NV-128-induced casapase-independent cell death in OCSCs
